Caption: Dual pathway for the activation of HSF1 by electrophiles. HSPs, specifically HSP90 and HSP72, are basally bound to HSF1. The primary pathway through which electrophiles promote activation of HSF1 involves the electrophilic adduction of nucleophilic residues in HSP90 and HSP72. This destabilizes the interaction of HSP72 and HSP90 with HSF1. Free HSF1 becomes activated in a three-step process involving phosphorylation, trimerization, and nuclear translocation. The HSF1 homotrimer binds to specific heat shock elements (HSEs) to induce the expression of heat shock response genes, which include several HSP chaperones. A secondary pathway through which electrophiles may activate HSF1 is based on the hypothesis that protein electrophilic modifications increase superficial hydrophobicity, attracting HSPs and releasing HSF1.
Paper: Formation and Signaling Actions of Electrophilic Lipids. Francisco J. Schopfer, et al. Chem Rev. ;111(10):5997-6021. PMC3294277, F6
Pathway figure: Dual pathway for the activation of HSF1 by electrophiles
